Proposed model demonstrating the role of BART3-3p in EBVaGC
Epstein–Barr virus miR-BART3-3p promotes tumorigenesis by regulating the senescence pathway in gastric cancer. Jia Wang, et al. J Biol Chem. 2019 Mar 29;294(13):4854-4866. PMC6442059, Figure 7

A proposed model demonstrating the role of BART3-3p in EBVaGC. Senescence-inducing triggers, such as mutant oncogenes (RASG12V) or chemotherapeutic drugs, can induce GC cell senescence. Meanwhile, the senescent GC cells secrete SASP factors that can recruit immune cells to inhibit GC progression. In EBVaGC, the same triggers also induce BART3-3p expression, and BART3-3p can inhibit senescence through inhibiting p53/p21/PTEN. Consequently, cell senescence is kept at a low level in the EBVaGC cells, which normally have WT TP53. Lower levels of SASP secretion imply lower levels of immune attack. Altogether, BART3-3p promotes tumor progression in EBVaGC through inhibiting the senescence pathway.
